Canto-Encalada2022-FBA of simultaneous degradation of ammonia and pollutants (BioModels BIOMD0000001061): Valine, leucine and isoleucine degradation
Organism: Nitrosomonas europaea
4 reactions and 3 genes.
The model assigns no subsystems; reactions are grouped by the KEGG pathway of their KEGG reaction, so a group may be only a fragment of its pathway.

- 2 Acetyl-CoA ⇌ Coenzyme A + Acetoacetyl-CoA in the cytosol. Acetyl-CoA C-acetyltransferase (EC 2.3.1.9), encoded by ALW85_RS11820 or ALW85_RS07980. Rhea 21036, 21037; KEGG R00238; MetaNetX MNXR95194.
- 2-Oxoglutarate + L-Isoleucine ⇌ (S)-3-Methyl-2-oxopentanoate + L-Glutamate in the cytosol. Isoleucine transaminase (EC 2.6.1.42), encoded by ALW85_RS09855. Rhea 24801, 24802; KEGG R02199; MetaNetX MNXR96228.
- 2-Oxoglutarate + L-Valine ⇌ 3-Methyl-2-oxobutanoate + L-Glutamate in the cytosol. Valine transaminase (EC 2.6.1.42, 2.6.1.6), encoded by ALW85_RS09855. Rhea 24813, 24814; KEGG R01214; MetaNetX MNXR96230.
- 4-Methyl-2-oxopentanoate + L-Glutamate → 2-Oxoglutarate + L-Leucine in the cytosol. Leucine transaminase (irreversible) (EC 2.6.1.42, 2.6.1.6, 2.6.1.67), encoded by ALW85_RS09855. Rhea 18321, 18322; KEGG R01090; MetaNetX MNXR96229.